Automatic matches of the figure's words to Homo sapiens gene names (unchecked): AGO2, CYP2E1, MAPK8, MAPK9, MAPK10, SH3BP5, KIN, MAP2K4, MAP3K11, CDC42, SCPEP1, MIR31

Caption: Figure
Paper: Protective Role of microRNA-31 in Acetaminophen-Induced Liver Injury: A Negative Regulator of c-Jun N-Terminal Kinase (JNK) Signaling Pathway. Jianxin Zheng, et al. Cell Mol Gastroenterol Hepatol. 2021;12(5):1789-1807. PMC8550922, AF1
Pathway figure: Protective Role of microRNA-31 in Acetaminophen-Induced Liver Injury: A Negative Regulator of c-Jun N-Terminal Kinase (JNK) Signaling Pathway
